# Hereditary Sensory and Autonomic Neuropathies
Organism: Homo sapiens
Source: DisGeNet, disease

Members (4):
1. DNMT1, NGF, NTRK1, RETREG1